pregnanediol:NAD+ oxidoreductase
KEGG reaction R04847

Equation
Pregnanediol + NAD+ <=> Pregnanolone + NADH + H+

Compounds
* NAD+ (C00003, C21H28N7O14P2)
* NADH (C00004, C21H29N7O14P2)
* H+ (C00080, H)
* Pregnanolone (C05480, C21H34O2)
* Pregnanediol (C05484, C21H36O2)

Substrate-product pairs
* NAD+ / NADH (RC00001)
* Pregnanolone / Pregnanediol (RC00139)

Pathways
* Steroid hormone biosynthesis (map00140)
* Metabolic pathways (map01100)

Enzymes
* 3alpha(or 20beta)-hydroxysteroid dehydrogenase (EC 1.1.1.53)

Orthologs
* 3alpha(or 20beta)-hydroxysteroid dehydrogenase (fabG3, K00038)
